TUBA1C: pathway-derived functional interactions
Reactome functional interaction network. Organism: Homo sapiens.

- TUBA1C is functionally linked, without direction, to [same complex, shared input] CCT2, CCT3, CCT4, CCT5, CCT6A, CCT7, CCT8, PFDN1, PFDN2, PFDN4, PFDN5, PFDN6, TBCB, TBCC, TBCD, TBCE, TCP1, TUBB1, TUBB2A, TUBB2B, TUBB3, TUBB4A, TUBB4B, TUBB6, VBP1.